Relations of Homo sapiens GBA1 in Recon X, through Pathway Commons
The pairs below are inferred automatically from reactions and complexes. Any citations are for those, not for the pair itself.

GBA1 catalyses a step that follows the step catalysed by CERT1 [PMID 12803919, 14685229, 15596449, 15907394, 15982918]; CTSA [PMID 39554, 1755850, 1794986, 1953646, 2111707, 3143362 and 8 more]; GALNS [PMID 39554, 1755850, 1794986, 1953646, 2111707, 3143362 and 8 more]; GLB1 [PMID 39554, 1755850, 1794986, 1953646, 2111707, 3143362 and 8 more]; NEU1 [PMID 39554, 1755850, 1794986, 1953646, 2111707, 3143362 and 8 more].
GBA1 catalyses a step that precedes the step catalysed by ACO1 [PMID 7061426, 7150652, 8717435, 15982918, 16906315]; ACO2 [PMID 7061426, 7150652, 8717435, 15982918, 16906315]; ACSL1 [PMID 7061426, 7150652, 8717435, 15982918, 16906315]; ACSL3 [PMID 7061426, 7150652, 8717435, 15982918, 16906315]; ACSL4 [PMID 7061426, 7150652, 8717435, 15982918, 16906315]; ACSL5 [PMID 7061426, 7150652, 8717435, 15982918, 16906315]; AKR1A1 [PMID 9823300, 12071861, 15982918]; AKR1B1 [PMID 9823300, 12071861, 15982918]; AKR7A2 [PMID 9823300, 12071861, 15982918]; ASAH1 [PMID 3456607, 7744740, 8889578, 8955159, 10406958, 10781797 and 5 more]; CERK [PMID 11956206, 15982918]; CERT1 [PMID 12803919, 14685229, 15596449, 15907394, 15982918]; HK1 [PMID 1637300, 15982918]; HK2 [PMID 2177945, 15982918, 21177945]; HK3 [PMID 15982918, 21072205]; HKDC1 [PMID 15982918]; SGMS1 [PMID 14685263, 15982918]; SLC27A2 [PMID 7061426, 7150652, 8717435, 15982918, 16906315]; SLC2A1 [PMID 1701966, 2182619, 2656669, 3103217, 3170580, 3399500 and 25 more]; SLC2A10 [PMID 1701966, 2182619, 2656669, 3103217, 3170580, 3399500 and 24 more]; SLC2A11 [PMID 1701966, 2182619, 2656669, 3103217, 3170580, 3399500 and 24 more]; SLC2A12 [PMID 1701966, 2182619, 2656669, 3103217, 3170580, 3399500 and 24 more]; SLC2A14 [PMID 1701966, 2182619, 2656669, 3103217, 3170580, 3399500 and 24 more]; SLC2A2 [PMID 1701966, 2182619, 2656669, 3103217, 3170580, 3399500 and 24 more]; SLC2A3 [PMID 1701966, 2182619, 2656669, 3103217, 3170580, 3399500 and 24 more].
GBA1 catalyses a step that precedes the step catalysed by SLC2A4 [PMID 1701966, 2182619, 2656669, 3103217, 3170580, 3399500 and 24 more]; SLC2A6 [PMID 1701966, 2182619, 2656669, 3103217, 3170580, 3399500 and 24 more]; SLC2A7 [PMID 1701966, 2182619, 2656669, 3103217, 3170580, 3399500 and 24 more]; SLC2A8 [PMID 1701966, 2182619, 2656669, 3103217, 3170580, 3399500 and 24 more]; SLC2A9 [PMID 1701966, 2182619, 2656669, 3103217, 3170580, 3399500 and 24 more]; SLC5A1 [PMID 2490366, 8063771, 11024018, 11034615, 12748858, 15982918]; SLC5A10 [PMID 1372904, 1415574, 7537337, 7789985, 8282810, 11133510 and 4 more]; SLC5A12 [PMID 1372904, 1415574, 7537337, 7789985, 8282810, 11133510 and 4 more]; SLC5A2 [PMID 1372904, 1415574, 7537337, 7789985, 8282810, 11133510 and 4 more]; SLC5A3 [PMID 1372904, 1415574, 7537337, 7789985, 8282810, 11133510 and 4 more]; SLC5A9 [PMID 1372904, 1415574, 7537337, 7789985, 8282810, 11133510 and 4 more].
GBA1 controls consumption of D-glucosyl-N-acylsphingosine [PMID 11933202, 12667141, 15982918].
GBA1 controls production of D-glucopyranose [PMID 11933202, 12667141, 15982918]; N-acylsphingosine [PMID 11933202, 12667141, 15982918].